# conserved hypothetical protein (PA5393)

Organism: Pseudomonas aeruginosa PAO1
Location: Cytoplasmic
General function: oxidation-reduction process